Drug: Rilpivirine hydrochloride (JAN/USAN)
KEGG drug D09958
Also called: Edurant (TN)

[Properties]
* Formula: C22H18N6. HCl
* Exact mass: 402.1360
* Mol weight: 402.88

[Efficacy]
* Antiviral, Reverse transcriptase inhibitor

[Diseases]
* HIV-1 infection

[Targets]
* HIV-1 reverse transcriptase

[Pathways of the targets]
* Viral genome structure (ko03230)
* Viral replication (ko03240)
* Viral life cycle - HIV-1 (ko03250)

[Metabolism]
* Enzyme: CYP3A

[Class]
* Antiviral
* DG01889  Non-nucleoside reverse transcriptase inhibitor (NNRTI)
* DG03107  Anti-HIV agent
* DG01656  HIV reverse transcriptase inhibitor
* Metabolizing enzyme substrate
* DG01633  CYP3A/CYP3A4 substrate

[Classification]
* Anatomical Therapeutic Chemical (ATC) classification > J ANTIINFECTIVES FOR SYSTEMIC USE > J05 ANTIVIRALS FOR SYSTEMIC USE > J05A DIRECT ACTING ANTIVIRALS > J05AG Non-nucleoside reverse transcriptase inhibitors > J05AG05 Rilpivirine
* USP drug classification > Antivirals > Anti-HIV Agents, Non-nucleoside Reverse Transcriptase Inhibitors (NNRTI) > Rilpivirine
* Therapeutic category of drugs in Japan > 6  Agents against pathologic organisms and parasites > 62  Chemotherapeutics > 625  Antivirals > 6250  Antivirals
* Drug groups > Antiviral > DG01889  Non-nucleoside reverse transcriptase inhibitor (NNRTI) > DG00663  Rilpivirine
* Drug groups > Antiviral > DG03107  Anti-HIV agent > DG01656  HIV reverse transcriptase inhibitor > DG00663  Rilpivirine
* Drug groups > Metabolizing enzyme substrate > DG01633  CYP3A/CYP3A4 substrate > DG00663  Rilpivirine
* Drug classes > Antiviral > DG03107  Anti-HIV agent
* Antimicrobials > Antivirals > Genome replication inhibitor > HIV reverse transcriptase inhibitor
* New drug approvals in the USA [br08319.html] > New molecular entities and new therapeutic biological products
* New drug approvals in Europe [br08329.html] > European public assessment reports (EPAR) authorised medicine
* New drug approvals in Japan [br08318.html] > Drugs with new active ingredients
* New drug approvals in the USA, Europe and Japan [br08328.html] > Approval dates by FDA, EMA and PMDA
* Drug metabolizing enzymes and transporters [br08309.html] > Drug metabolizing enzymes

[Comment]
* Therapeutic category: 6250
* ATC code: J05AG05
* Chemical structure group: DG00663
* Product (DG00663): D09720<JP> D09958<JP/US>
* Product (mixture): D10571<US> D10836<JP/US> D11282<JP/US> D11966<US>

[Cross-references]
* CAS: 700361-47-3
* PubChem: 135626683
* ChEBI: 68602
* LigandBox: D09958
